Regulon: PhsR regulon
Species: Shewanella oneidensis MR-1
Database: RegPrecise 3
Biological process: Thiosulfate reduction
Effector: Thiosulfate
Regulator family: LuxR
Regulator locus tag: SO4157
Regulog: PhsR - Shewanellaceae
Regulator type: Transcription factor
Regulation mode: activator
Size: 3 genes in 1 operons
Method: comparative genomics reconstruction; positions are relative to the first gene's start codon

Regulated operons:
Operon phsA-phsB-phsC
  Site: GCCTATGTGGTTTACCACAATAGC at -207 (score 6.6)
  phsA (SO4062): Thiosulfate reductase precursor (EC 1.-.-.-)
  phsB (SO4061): Thiosulfate reductase electron transport protein phsB
  phsC (SO4060): Thiosulfate reductase cytochrome B subunit
